One subsystem of Curated model of A. baumannii ATCC 19606 (BioModels MODEL2406250008), a genome-scale metabolic model of Acinetobacter baumannii ATCC 19606 = CIP 70.34 = JCM 6841: 5 reactions and 6 genes.

1. acetyl-CoA:phosphate acetyltransferase, EC 2.3.1.8
   Acetyl-CoA + Orthophosphate <-> Acetyl phosphate + CoA  (cytoplasm)
   Genes: PROKKA_00635

2. ATP:acetate phosphotransferase, EC 2.7.2.1, 2.7.2.15
   Acetyl phosphate + ADP -> Acetate + ATP  (cytoplasm)
   Genes: PROKKA_00634

3. L-glutamate:NAD+ oxidoreductase (deaminating), EC 1.4.1.2, 1.4.1.3
   L-Glutamate + NAD+ + H2O -> 2-Oxoglutarate + Ammonia + NADH + H+  (cytoplasm)
   Genes: PROKKA_01509 or PROKKA_00288

4. Taurine, 2-oxoglutarate:O2 oxidoreductase (sulfite-forming), EC 1.14.11.17
   Taurine + 2-Oxoglutarate + Oxygen -> Sulfite + Aminoacetaldehyde + Succinate + CO2  (cytoplasm)
   Genes: PROKKA_03232

5. (5-L-glutamyl)-peptide:taurine 5-glutamyltransferase, EC 2.3.2.2
   (5-L-Glutamyl)-peptide + Taurine -> Peptide + 5-L-Glutamyl-taurine  (cytoplasm)
   Genes: PROKKA_00137

Subsystem: Taurine and hypotaurine metabolism